Category: EMP24/GP25L
Organism: Homo sapiens
Source: UniProt family, family

Members (9):
- TMED1, TMED10, TMED2, TMED3, TMED4, TMED5, TMED6, TMED7, TMED9